Organism: Herminiimonas arsenicoxydans

Sub-pathway: pyridoxal 5'-phosphate from pyridoxamine 5'-phosphate
Step 1 of 1: Pyridoxine/pyridoxamine 5'-phosphate oxidase, gene pdxH (HEAR2598), UniProt A4G883, EC 1.4.3.5
  pyridoxamine 5'-phosphate + O2 + H2O = pyridoxal 5'-phosphate + H2O2 + NH4(+) [RHEA:15817]
  pyridoxine 5'-phosphate + O2 = pyridoxal 5'-phosphate + H2O2 [RHEA:15149]
  Cofactors: FMN
  Function: Catalyzes the oxidation of either pyridoxine 5'-phosphate (PNP) or pyridoxamine 5'-phosphate (PMP) into pyridoxal 5'-phosphate (PLP).
  Evidence for the pathway: by sequence model

Sub-pathway: pyridoxal 5'-phosphate from pyridoxine 5'-phosphate
Step 1 of 1: Pyridoxine/pyridoxamine 5'-phosphate oxidase, gene pdxH (HEAR2598), UniProt A4G883, EC 1.4.3.5
  pyridoxamine 5'-phosphate + O2 + H2O = pyridoxal 5'-phosphate + H2O2 + NH4(+) [RHEA:15817]
  pyridoxine 5'-phosphate + O2 = pyridoxal 5'-phosphate + H2O2 [RHEA:15149]
  Cofactors: FMN
  Evidence for the pathway: by sequence model

Pathway: pyridoxal 5'-phosphate salvage (cofactor metabolism) in Herminiimonas arsenicoxydans.
